Delphinidin 3-O-(6-O-malonyl-beta-D-glucoside) (cpd15017) in ModelSEED biochemistry

formula C24H21O15, charge -1, mass 547.0; SMILES O=C([O-])CC(=O)OC[C@H]1O[C@@H](Oc2cc3c([O-])cc(O)cc3[o+]c2-c2cc(O)c(O)c(O)c2)[C@H](O)[C@@H](O)[C@@H]1O; InChIKey FNFHDAUGLIPVPU-XQKZCQIMSA-M

Synonyms: Delphinidin 3-O-(6''-O-malonyl)-beta-D-glucoside; Delphinidin 3-O-(6''-O-malonyl-beta-D-glucoside)

KEGG C16301

Formed in:
- Malonyl-CoA + Mirtillin <=> CoA + Delphinidin 3-O-(6-O-malonyl-beta-D-glucoside) (rxn07728, EC 2.3.1.171)
Consumed in:
- Malonyl-CoA + Delphinidin 3-O-(6-O-malonyl-beta-D-glucoside) <=> CoA + Delphinidin 3-O-3'',6''-O-dimalonylglucoside (rxn07676, EC 2.3.1.-)
- UDP-glucose + Delphinidin 3-O-(6-O-malonyl-beta-D-glucoside) => UDP + H+ + Delphinidin 3-O-(6''-O-malonyl)-beta-glucoside-3'-O-beta-glucoside (rxn07703, EC 2.4.1.238, 2.4.1.249)
- 2 UDP-glucose + Delphinidin 3-O-(6-O-malonyl-beta-D-glucoside) => 2 UDP + 2 H+ + Ternatin C5 (rxn39988)